Equation: (2S)-3-(4-hydroxyphenyl)-2-isocyanopropanoate + 2-oxoglutarate + O2 = (2E)-3-(4-hydroxyphenyl)-2-isocyanoprop-2-enoate + succinate + CO2 + H2O
Left side:
- (2S)-3-(4-hydroxyphenyl)-2-isocyanopropanoate: CHEBI:140647; formula C10H8NO3, charge -1; SMILES [C-]#[N+][C@@H](Cc1ccc(O)cc1)C(=O)[O-]
- 2-oxoglutarate [2-oxoglutarate(2−)]: CHEBI:16810; formula C5H4O5, charge -2; SMILES O=C([O-])CCC(=O)C(=O)[O-]
- O2 [dioxygen]: CHEBI:15379; formula O2, charge 0; SMILES O=O
Right side:
- (2E)-3-(4-hydroxyphenyl)-2-isocyanoprop-2-enoate: CHEBI:140648; formula C10H6NO3, charge -1; SMILES [C-]#[N+]/C(=C/c1ccc(O)cc1)C(=O)[O-]
- succinate [succinate(2−)]: CHEBI:30031; formula C4H4O4, charge -2; SMILES O=C([O-])CCC(=O)[O-]
- CO2 [carbon dioxide]: CHEBI:16526; formula CO2, charge 0; SMILES O=C=O
- H2O [water]: CHEBI:15377; formula H2O, charge 0; SMILES O
Reaction SMILES (left to right): [C-]#[N+][C@@H](CC1=CC=C(O)C=C1)C(=O)[O-].O=C([O-])CCC(=O)C(=O)[O-].O=O>>[C-]#[N+]/C(=C/C1=CC=C(O)C=C1)C(=O)[O-].O=C([O-])CCC(=O)[O-].O=C=O.[H]O[H]
Status: approved, chemically balanced.

Enzymes curated in Swiss-Prot (2 proteins, 2 organisms):
- Erwinia amylovora (strain CFBP1430): pvcB (D4I2N1; experimental; PMID:25866990)
- Pseudomonas aeruginosa (strain ATCC 15692 / DSM 22644 / CIP 104116 / JCM 14847 / LMG 12228 / 1C / PRS 101 / PAO1): pvcB (Q9I1L4; physiological direction left-to-right; experimental; PMID:25866990, PMID:18824174)

Literature: PMID:18824174, PMID:25866990, PMID:18689486

Enzyme classification: EC 1.14.20.9, tyrosine isonitrile desaturase
Cross-references: MetaCyc RXN-19262; KEGG R12081
Rhea entry RHEA:56688.
